Pathway figure: PRELP Regulates Cell–Cell Adhesion and EMT and Inhibits Retinoblastoma Progression
Paper: PRELP Regulates Cell–Cell Adhesion and EMT and Inhibits Retinoblastoma Progression. Jack Hopkins, et al. Cancers (Basel). 2022 Oct;14(19):4926. PMC9563430, F5
Text mining of the figure suggests these Homo sapiens genes: CCNC, SUFU, STK36, AURKA, PRKDC, ATM, TNN, DVL1, RB1, SRC, FOS, NLK, MAP3K7, TAB2, PTK2, MAX, TP53, BAD, BCL2, BBC3, BID, BAX, FADD

Caption: Molecular mechanism of cancer: Schematic drawing of “Molecular Mechanism of Cancer” obtained by ingenuity canonical pathway analysis of PRELP−/− mouse retina. Loss of PRELP activated the majority of cancer pathways in the mouse retina. Red = upregulated; green = downregulated; orange = predicted upregulation; blue = predicted downregulation.
